Ligand: SQ-109
Type: synthetic organic

Targets:
- squalene synthase [FDFT1] (inhibitor, inhibition; pKi 6.1; human; PMID 22486710)
-  (plasmodium falciparum; ≥80% inhibition of male gamete exflagellation following 48hour exposure of mature gametocytes to 2µM SQ-109; PMID 33431834)
-  (pIC50 7.0; plasmodium falciparum nf54; PMID 33431834)